MNXR161141: Phospholipid: diacylglycerol acyltransferase (20:5(5Z,8Z,11Z,14Z,17Z)/20:5(5Z,8Z,11Z,14Z,17Z)/18:3(6Z,9Z,12Z))

Reaction: 1,2-Diacyl-sn-glycerol(20:5(5Z,8Z,11Z,14Z,17Z)/20:5(5Z,8Z,11Z,14Z,17Z)) + Phosphatidylethanolamine(16:1(9Z)/18:3(6Z,9Z,12Z)) = Triacylglycerol (20:5(5Z,8Z,11Z,14Z,17Z)/20:5(5Z,8Z,11Z,14Z,17Z)/18:3(6Z,9Z,12Z)) + a 1-acyl-sn-glycero-3-phosphoethanolamine (n-C16:1)
Not balanced or not checked.
Compounds:
- 1,2-Diacyl-sn-glycerol(20:5(5Z,8Z,11Z,14Z,17Z)/20:5(5Z,8Z,11Z,14Z,17Z)) (MNXM1091561; biggM:12dgr205n3)
- Phosphatidylethanolamine(16:1(9Z)/18:3(6Z,9Z,12Z)) (MNXM1093861; biggM:pe1619Z183n6)
- Triacylglycerol (20:5(5Z,8Z,11Z,14Z,17Z)/20:5(5Z,8Z,11Z,14Z,17Z)/18:3(6Z,9Z,12Z)) (MNXM1094230; biggM:tag205n3205n3183n6)
- a 1-acyl-sn-glycero-3-phosphoethanolamine (n-C16:1) (MNXM6601; metacycM:CPD0-2151), C21H42NO7P, charge 0, SMILES CCCCCCCCC=CCCCCCC(=O)OC[C@@H](O)COP(=O)([O-])OCC[NH3+]

The same reaction in each source database:
- BiGG PLDAGAT_EPA_EPA_GLNA_PE_11_c (Phospholipid: diacylglycerol acyltransferase (20:5(5Z,8Z,11Z,14Z,17Z)/20:5(5Z,8Z,11Z,14Z,17Z)/18:3(6Z,9Z,12Z))): 1-Acyl-sn-glycero-3-phosphoethanolamine (n-C16:1) + Triacylglycerol (20:5(5Z,8Z,11Z,14Z,17Z)/20:5(5Z,8Z,11Z,14Z,17Z)/18:3(6Z,9Z,12Z)) = 1,2-Diacyl-sn-glycerol(20:5(5Z,8Z,11Z,14Z,17Z)/20:5(5Z,8Z,11Z,14Z,17Z)) + Phosphatidylethanolamine(16:1(9Z)/18:3(6Z,9Z,12Z))
